Reaction catalysed:
- (1R,4R)-bornane-2,5-dione + FMNH2 + O2 = (1R,4R)-5-oxo-1,2-campholide + FMN + H2O + H(+)
Rhea reactions: (1R,4R)-5-oxo-1,2-campholide = [(1R)-2,2,3-trimethyl-5-oxocyclopent-3-en-1-yl]acetate + H(+) (RHEA:33923); (1R,4R)-bornane-2,5-dione + FMNH2 + O2 = (1R,4R)-5-oxo-1,2-campholide + FMN + H2O + H(+) (RHEA:34415)
Pathways recorded on its proteins:
- Terpene metabolism; (R)-camphor degradation (2)

Swiss-Prot proteins (2 in 1 organisms):
- Pseudomonas putida (Arthrobacter siderocapsulatus): camP (Q6STM1), camE25-2 (M5AWY0)

This is EC 1.14.14.108, 2,5-diketocamphane 1,2-monooxygenase.
Other names: 2,5-diketocamphane 1,2-monooxygenase oxygenating component; 2,5-diketocamphane lactonizing enzyme; camphor 1,2-monooxygenase; camphor ketolactonase I
Class: Oxidoreductases (EC 1.-.-.-) > Acting on paired donors, with incorporation or reduction of molecular oxygen. The oxygen incorporated need not be derived from O2 (EC 1.14.-.-) > With reduced flavin or flavoprotein as one donor, and incorporation of one atom of oxygen (EC 1.14.14.-)
Comments:
- A Baeyer-Villiger monooxygenase isolated from camphor-grown strains of Pseudomonas putida and encoded on the cam plasmid.
- Involved in the degradation of (+)-camphor.
- Requires a dedicated NADH-FMN reductase (cf. EC 1.5.1.42).
- Can accept several bicyclic ketones including (+)- and (-)-camphor and adamantanone.
- The product spontaneously converts to [(1R)-2,2,3-trimethyl-5-oxocyclopent-3-enyl]acetate.
- Formerly EC 1.14.13.162 and EC 1.14.15.2.
